Type: protein
Organism: Homo sapiens

Targets:
1. [this protein] up-regulates Synaptic_plasticity (phenotype) (indirect). PMID 25882190
2. [this protein] up-regulates the activity of ARHGEF9 by binding. PMID 25882190
3. [this protein] stabilizes GABA-A (protein family) by binding. PMID 21994384
4. [this protein] up-regulates the activity of NLGN2 by binding. PMID 25882190

Regulator: GPHN
Identifier: Q9NQX3
Protein name: Gephyrin